EC 3.1.1.19, uronolactonase (SABIO-RK enzyme)
Other names: D-glucurono-6,2-lactone lactonohydrolase; glucuronolactonase
Class: Hydrolases > Acting on ester bonds > Carboxylic ester hydrolases

Reactions measured:
- H2O + D-Glucurono-3,6-lactone <-> D-Glucuronate
- H2O + D-Glucurono-6,2-lactone <-> D-Glucuronate